Pathway: lipopolysaccharide biosynthesis
Organism: Flavobacterium psychrophilum (strain ATCC 49511 / DSM 21280 / CIP 103535 / JIP02/86)

Class: Bacterial outer membrane biogenesis

Member: 3-deoxy-manno-octulosonate cytidylyltransferase, gene kdsB (FP0981), UniProt A6GYA2, EC 2.7.7.38
  3-deoxy-alpha-D-manno-oct-2-ulosonate + CTP = CMP-3-deoxy-beta-D-manno-octulosonate + diphosphate [RHEA:23448]
  Location: Cytoplasm
  Evidence for the pathway: by sequence model
